Pathway figure: Metabolism of arachidonic acid
Paper: Exhaled Breath Condensate: A Promising Source for Biomarkers of Lung Disease. Yan Liang, et al. ScientificWorldJournal. 2012;2012:217518. PMC3539342, F2
Automatic matches of the figure's words to Homo sapiens gene names (unchecked): PLA2G1B, PLA2G2A, PLA2G6, PLA2G3, PLA2G5, PLA2G7, PLA2G10, PLA2G12A, PLA2G12B, PLA2G2C, PLA2G2D, PLA2G2E, PLA2G2F, PLA2G4A, PLA2G4C, PLA2G4D, ALOX5, COX8A, CPOX, COX5A, COX5B, COX6C, COX7C, COX4I1, COX4I2, COX6A1, COX6A2, COX6B1, COX6B2, COX7A1, COX7A2, COX7B, COX7B2, COX8C, TES, TBXAS1, AP1S2

Caption: Metabolism of arachidonic acid. Arachidonic acid is released from phospholipids by the action of phospholipase A2 (PLA2). Arachidonic acid is metabolized by cyclooxygenases (COXs), lipoxygenases (LOXs), and cytochrome P450 (CYP). COXs metabolize arachidonic acid to prostaglandins (PGs), prostacyclin (PGI2), and thromboxanes (TXs). Leukotrienes (LTs) are the final arachidonic acid metabolites in the 5-lipoxygenase- (5-LO-) mediated pathway. CYP epoxygenases (CYP-EO) metabolize arachidonic acid to epoxyeicosatrienoic acid (EETs), and CYP hydroxylases (CYP-HO) metabolize arachidonic acid to hydroxyeicosatetraenoic acids (HETEs). 8-Isoprostane (8-IP) can be generated in vivo by the free radical-catalyzed peroxidation of arachidonic acid.
